# short transmembrane mitochondrial protein 1
KEGG ortholog K27319
Symbol: STMP1

[Functional classification]
- KEGG Orthology (KO) > Brite Hierarchies > Protein families: genetic information processing > Mitochondrial biogenesis
- Mitochondrial biogenesis > Mitochondrial quality control factors > Mitochondrial respiratory chain complex assembly factors > Complex-III assembly factors
- Mitochondrial biogenesis > Mitochondrial quality control factors > Mitochondrial respiratory chain complex assembly factors > Complex-IV assembly factors

[Genes in model organisms]
- Homo sapiens (human): STMP1
- Mus musculus (house mouse): Stmp1
- Drosophila melanogaster (fruit fly): CG33170
- Caenorhabditis elegans (nematode): B0205.12
- Arabidopsis thaliana (thale cress): AT2G35736, AT4G25225
- Rattus norvegicus (rat): Stmp1l1, Stmp1
- Danio rerio (zebrafish): stmp1

[References]
- Sang Y et al. Mitochondrial micropeptide STMP1 promotes G1/S transition by enhancing mitochondrial complex IV activity. Mol Ther 30:2844-2855 (2022) PMID:35450818
